A biochemical reaction

## Equation
2 ATP + 2 3-(4-Hydroxyphenyl)pyruvate <=> 2 AMP + 2 Diphosphate + Atromentin

## Compounds
  ATP (C00002, C10H16N5O13P3)
  Diphosphate (C00013, H4P2O7)
  AMP (C00020, C10H14N5O7P)
  3-(4-Hydroxyphenyl)pyruvate (C01179, C9H8O4)
  Atromentin (C23042, C18H12O6)

## Pathways
  Tyrosine metabolism (map00350)

This reaction is 3-(4-hydroxyphenyl)pyruvate:3-(4-hydroxyphenyl)pyruvate ligase (atromentin-forming).
KEGG reaction R13505

## Enzymes
  atromentin synthase (EC 6.4.1.10)

## Orthologs
  atromentin synthase (atrA, greA, K28347)

## Comment
  two-step reaction (see  R13506+R13507)
